Biosynthetic pathway of ipecac alkaloids having an S-configuration that derive from N-deacetylisoipecoside
Three New O-Methyltransferases Are Sufficient for All O-Methylation Reactions of Ipecac Alkaloid Biosynthesis in Root Culture of Psychotria ipecacuanha. Taiji Nomura, et al. J Biol Chem. 2010 Mar 5;285(10):7722-7738. PMC2844217, F7

Biosynthetic pathway of ipecac alkaloids having an S-configuration that derive from N-deacetylisoipecoside. The biosynthetic reactions identified in this study (IpeOMTs) and IpeGlu1 () are shown. Bold arrows indicate emetine biosynthetic pathway. The detailed pathway leading to protoemetine from the aglycon formed by IpeGlu1 has not yet been elucidated (shown by dashed line). Reactions not catalyzed by the IpeOMT enzymes are shown by ×.
